Hexachloro-1,3-butadiene
KEGG compound C11091
Also called: HCBD; Hexachlorobutadiene

Properties
  Formula: C4Cl6
  Exact mass: 257.8131
  Mol weight: 260.75

Cross-references
  CAS: 87-68-3
  PubChem: 13273
  ChEBI: 5691
  J-GLOBAL: J3.541F
